Pathway figure: Molecular steps of FEME carrier formation
Paper: Molecular mechanism of Fast Endophilin-Mediated Endocytosis. Alessandra Casamento, et al. Biochem J. 2020 Jun 26;477(12):2327-2345. PMC7319585, F2
Text mining of the figure suggests these Homo sapiens genes: CDK5, BIN1, GSK3B, CDC42, PI3, SH3BP1, OPHN1

Caption: Endophilin pre-enrichment on the plasma membrane (Stage I) is a prerequisite for FEME and mediates the promptness of the pathway to activate upon stimulation. FEME in itself only starts upon receptor activation and thus, corresponds to Stages II to V. Stage I. Plasma membrane priming cycle. Step 1, at high Pi(3,4,5)P3 patches, active GTP-loaded Cdc42, recruits FBP17 and CIP4 through their REM domains (R). Step 2, FBP17 and CIP4 cluster 5′-phosphatases SHIP1 and 2 as well as Lamellipodin (Lpd) through their SH3 domains. Lpd is further stabilized by Pi(3,4)P2 locally produced by SHIP1/2, Step 3, Endophilin is recruited from the cytosol (where it is autoinhibited) and concentrated by Lpd. From there, pre-enriched Endophilin mediates prompt FEME carrier formation upon cargo activation. In absence of cargo activation, the FEME priming complex aborts and disassembles (Step 4), upon local Cdc42 deactivation by the GAPs RICH1, SH3BP1 and Oligophrenin (OPHN1). Stage II. FEME activation upon cargo stimulation. Activation of receptors by their ligands stabilizes pre-enriched Endophilin patches and starts FEME. The exact signals driving this stage are still unclear. However, stages II to IV are inhibited by Cdk5 and GSK3β, which hold off FEME. Upon receptor activation, PI3K, AKT and ERK signaling inactivate GSK3β, thereby releasing its inhibitory action and activating FEME. Stage III. Cargo sorting. Activated receptors are recruited to nascent FEME pits either through direct binding to Endophilin (e.g. β 1 adrenergic receptor) or through binding of adaptor proteins (e.g. Cbl–CIN85 complex recruiting EGFR). Stage IV. FEME carrier formation. Local addition of Endophilin molecules by activated cargoes trigger membrane curvature, likely supported by local actin polymerization. Dynamin is recruited by Endophilin but excluded from the main body of the tubules, likely to avoid premature membrane scission. Detachment of FEME carrier is achieved by the synergy of GTP-dependent membrane pinching by Dynamin, membrane tension imposed by local actin cytoskeleton and friction-driven scission (FDS) lipid diffusion barrier by the N-BAR domains of Endophilin. Stage V. FEME carrier transport. Swiftly after budding, FEME carriers are rapidly transported on microtubules by Dynein, recruited onto the tubules by Bin1. The precise timing of Dynein loading on FEME carriers (Stage IV or V) is not yet clear.
